Reactions with no subsystem in an organism that the file does not name (part 3 of 3)
Subsystem of OptFlux repository model iRP911, a genome-scale metabolic model of an organism that the file does not name. It holds 901 reactions.

566. R-0888 (0888)
   (3S)-3-hydroxy-cis-hexadec-9-enoyl-CoA <=> (3R)-3-hydroxy-cis-hexadec-9-enoyl-CoA  (cytosol)

567. R-0899 (0899)
   (3S)-3-hydroxy-cis-hexadec-9-enoyl-CoA + NAD+ <=> 3-oxo-cis-hexadec-9-enoyl-CoA + H+ + NADH  (cytosol)

568. R-0774 (0774)
   CoA + 9-hexadecenoate + ATP <=> AMP + diphosphate + hexadec-9-enoyl-CoA  (cytosol)

569. R-0753 (0753)
   cis-tetradec-7-enoyl-CoA + FAD <=> FADH2 + trans-3-cis-7-tetradecenoyl-CoA  (cytosol)

570. R-0826 (0826)
   H2O + trans-3-cis-7-tetradecenoyl-CoA <=> (3S)-3-hydroxy-cis-tetradec-7-enoyl-CoA  (cytosol)

571. R-0887 (0887)
   (3S)-3-hydroxy-cis-tetradec-7-enoyl-CoA <=> (3R)-3-hydroxy-cis-tetradec-7-enoyl-CoA  (cytosol)

572. R-0898 (0898)
   (3S)-3-hydroxy-cis-tetradec-7-enoyl-CoA + NAD+ <=> 3-oxo-cis-tetradec-7-enoyl-CoA + H+ + NADH  (cytosol)

573. R-0773 (0773)
   CoA + 7-tetradecenoate + ATP <=> AMP + cis-tetradec-7-enoyl-CoA + diphosphate  (cytosol)

574. R-0752 (0752)
   cis-dodec-5-enoyl-CoA + FAD <=> FADH2 + trans-3-cis-5-dodecenoyl-CoA  (cytosol)

575. R-0825 (0825)
   H2O + trans-3-cis-5-dodecenoyl-CoA <=> (3S)-3-hydroxy-cis-dodec-5-enoyl-CoA  (cytosol)

576. R-0886 (0886)
   (3S)-3-hydroxy-cis-dodec-5-enoyl-CoA <=> (3R)-3-hydroxy-cis-dodec-5-enoyl-CoA  (cytosol)

577. R-0897 (0897)
   (3S)-3-hydroxy-cis-dodec-5-enoyl-CoA + NAD+ <=> 3-oxo-cis-dodec-5-enoyl-CoA + H+ + NADH  (cytosol)

578. R-0772 (0772)
   CoA + 5-dodecenoate + ATP <=> AMP + cis-dodec-5-enoyl-CoA + diphosphate  (cytosol)

579. R-0658 (0658)
   H2O + hexadecanoyl-CoA => CoA + hexadecanoate  (cytosol)

580. R-0770 (0770)
   CoA + ATP + hexadecanoate <=> AMP + diphosphate + hexadecanoyl-CoA  (cytosol)

581. R-0750 (0750)
   FAD + hexadecanoyl-CoA <=> FADH2 + trans-hexadec-2-enoyl-CoA  (cytosol)

582. R-0823 (0823)
   H2O + trans-hexadec-2-enoyl-CoA <=> (3S)-3-hydroxyhexadecanoyl-CoA  (cytosol)

583. R-0884 (0884)
   (3S)-3-hydroxyhexadecanoyl-CoA <=> (3R)-3-hydroxyhexadecanoyl-CoA  (cytosol)

584. R-0651 (0651)
   H2O + (3R)-3-hydroxyhexadecanoyl-CoA => CoA + (3R)-3-hydroxyhexadecanoate  (cytosol)

585. R-0895 (0895)
   (3S)-3-hydroxyhexadecanoyl-CoA + NAD+ <=> 3-oxohexadecanoyl-CoA + H+ + NADH  (cytosol)

586. R-0905 (0905)
   trans-hexadec-2-enoyl-CoA <=> cis-hexadec-3-enoyl-CoA  (cytosol)

587. R-0657 (0657)
   H2O + tetradecanoyl-CoA => CoA + tetradecanoate  (cytosol)

588. R-0769 (0769)
   CoA + ATP + tetradecanoate <=> AMP + diphosphate + tetradecanoyl-CoA  (cytosol)

589. R-0749 (0749)
   FAD + tetradecanoyl-CoA <=> FADH2 + trans-tetradec-2-enoyl-CoA  (cytosol)

590. R-0822 (0822)
   H2O + trans-tetradec-2-enoyl-CoA <=> (3S)-3-hydroxytetradecanoyl-CoA  (cytosol)

591. R-0883 (0883)
   (3S)-3-hydroxytetradecanoyl-CoA <=> (3R)-3-hydroxytetradecanoyl-CoA  (cytosol)

592. R-0650 (0650)
   H2O + (3R)-3-hydroxytetradecanoyl-CoA => CoA + (3R)-3-hydroxytetradecanoate  (cytosol)

593. R-0894 (0894)
   (3S)-3-hydroxytetradecanoyl-CoA + NAD+ <=> 3-oxotetradecanoyl-CoA + H+ + NADH  (cytosol)

594. R-0904 (0904)
   trans-tetradec-2-enoyl-CoA <=> cis-tetradec-3-enoyl-CoA  (cytosol)

595. R-0656 (0656)
   H2O + dodecanoyl-CoA => CoA + dodecanoate  (cytosol)

596. R-0768 (0768)
   CoA + ATP + dodecanoate <=> AMP + diphosphate + dodecanoyl-CoA  (cytosol)

597. R-0748 (0748)
   dodecanoyl-CoA + FAD <=> FADH2 + trans-dodec-2-enoyl-CoA  (cytosol)

598. R-0821 (0821)
   H2O + trans-dodec-2-enoyl-CoA <=> (3S)-3-hydroxydodecanoyl-CoA  (cytosol)

599. R-0882 (0882)
   (3S)-3-hydroxydodecanoyl-CoA <=> (3R)-3-hydroxydodecanoyl-CoA  (cytosol)

600. R-0649 (0649)
   H2O + (3R)-3-hydroxydodecanoyl-CoA => CoA + (3R)-3-hydroxydodecanoate  (cytosol)

601. R-0893 (0893)
   (3S)-3-hydroxydodecanoyl-CoA + NAD+ <=> 3-oxododecanoyl-CoA + H+ + NADH  (cytosol)

602. R-0903 (0903)
   trans-dodec-2-enoyl-CoA <=> cis-dodec-3-enoyl-CoA  (cytosol)

603. R-0655 (0655)
   H2O + decanoyl-CoA => CoA + decanoate  (cytosol)

604. R-0767 (0767)
   CoA + ATP + decanoate <=> AMP + decanoyl-CoA + diphosphate  (cytosol)

605. R-0747 (0747)
   decanoyl-CoA + FAD <=> FADH2 + trans-dec-2-enoyl-CoA  (cytosol)

606. R-0924 (0924)
   trans-dec-2-enoyl-CoA <=> cis-dec-2-enoyl-CoA  (cytosol)

607. R-0927 (0927)
   H2O + trans-dec-2-enoyl-CoA <=> (3S)-3-hydroxydecanoyl-CoA  (cytosol)

608. R-0925 (0925)
   (3S)-3-hydroxydecanoyl-CoA + NAD+ <=> 3-oxodecanoyl-CoA + H+ + NADH  (cytosol)

609. R-0926 (0926)
   (3S)-3-hydroxydecanoyl-CoA <=> (3R)-3-hydroxydecanoyl-CoA  (cytosol)

610. R-0648 (0648)
   H2O + (3R)-3-hydroxydecanoyl-CoA => CoA + (3R)-3-hydroxydecanoate  (cytosol)

611. R-0654 (0654)
   H2O + octanoyl-CoA => CoA + octanoate  (cytosol)

612. R-0766 (0766)
   CoA + ATP + octanoate <=> AMP + diphosphate + octanoyl-CoA  (cytosol)

613. R-0746 (0746)
   FAD + octanoyl-CoA <=> FADH2 + trans-oct-2-enoyl-CoA  (cytosol)

614. R-0820 (0820)
   H2O + trans-oct-2-enoyl-CoA <=> (3S)-3-hydroxyoctanoyl-CoA  (cytosol)

615. R-0881 (0881)
   (3S)-3-hydroxyoctanoyl-CoA <=> (3R)-3-hydroxyoctanoyl-CoA  (cytosol)

616. R-0647 (0647)
   H2O + (3R)-3-hydroxyoctanoyl-CoA => CoA + (3R)-3-hydroxyoctanoate  (cytosol)

617. R-0892 (0892)
   (3S)-3-hydroxyoctanoyl-CoA + NAD+ <=> 3-oxooctanoyl-CoA + H+ + NADH  (cytosol)

618. R-0902 (0902)
   trans-oct-2-enoyl-CoA <=> cis-oct-3-enoyl-CoA  (cytosol)

619. R-0653 (0653)
   H2O + hexanoyl-CoA => CoA + hexanoate  (cytosol)

620. R-0765 (0765)
   CoA + ATP + hexanoate <=> AMP + diphosphate + hexanoyl-CoA  (cytosol)

621. R-0745 (0745)
   FAD + hexanoyl-CoA <=> FADH2 + trans-hex-2-enoyl-CoA  (cytosol)

622. R-0819 (0819)
   H2O + trans-hex-2-enoyl-CoA <=> (3S)-3-hydroxyhexanoyl-CoA  (cytosol)

623. R-0880 (0880)
   (3S)-3-hydroxyhexanoyl-CoA <=> (3R)-3-hydroxyhexanoyl-CoA  (cytosol)

624. R-0646 (0646)
   H2O + (3R)-3-hydroxyhexanoyl-CoA => CoA + (3R)-3-hydroxyhexanoate  (cytosol)

625. R-0891 (0891)
   (3S)-3-hydroxyhexanoyl-CoA + NAD+ <=> 3-oxohexanoyl-CoA + H+ + NADH  (cytosol)

626. R-0901 (0901)
   trans-hex-2-enoyl-CoA <=> cis-hex-3-enoyl-CoA  (cytosol)

627. R-0033 (0033)
   crotonyl-CoA + H+ + NADPH <=> butyryl-CoA + NADP+  (cytosol)

628. R-0034 (0034)
   ATP + butyryl-CoA + H+ + HCO3- => phosphate + (2S)-ethylmalonyl-CoA + ADP  (cytosol)

629. R-0744 (0744)
   butyryl-CoA + FAD <=> crotonyl-CoA + FADH2  (cytosol)

630. R-0911 (0911)
   crotonyl-CoA <=> vinylacetyl-CoA  (cytosol)

631. R-0764 (0764)
   CoA + ATP + butyrate <=> AMP + butyryl-CoA + diphosphate  (cytosol)

632. R-0850 (0850)
   H+ + NADPH + precorrin-6A <=> NADP+ + precorrin-6B  (cytosol)

633. R-0739 (0739)
   (S)-adenosyl-L-methionine + precorrin-1 => (S)-adenosyl-L-homocysteine + precorrin-2  (cytosol)

634. R-0741 (0741)
   NAD+ + precorrin-2 <=> H+ + NADH + sirohydrochlorin  (cytosol)

635. R-0742 (0742)
   Fe2+ + sirohydrochlorin <=> 2 H+ + siroheme  (cytosol)

636. R-0612 (0612)
   H+ + NADH + O2 + precorrin-3A <=> H2O + NAD+ + precorrin-3B  (cytosol)

637. R-0611 (0611)
   precorrin-8x <=> hydrogenobyrinate  (cytosol)

638. R-0351 (0351)
   hexadec-9-enoyl-[acyl-carrier-protein] + malonyl-[acyl-carrier-protein] => [acyl-carrier-protein] + 3-oxo-cis-octadec-11-enoyl-[acyl-carrier-protein] + CO2  (cytosol)

639. R-0364 (0364)
   3-oxo-cis-octadec-11-enoyl-[acyl-carrier-protein] + H+ + NADPH <=> (3R)-3-hydroxy-cis-octadec-11-enoyl-[acyl-carrier-protein] + NADP+  (cytosol)

640. R-0377 (0377)
   (3R)-3-hydroxy-cis-octadec-11-enoyl-[acyl-carrier-protein] <=> H2O + trans-3-cis-11-octadecenoyl-[acyl-carrier-protein]  (cytosol)

641. R-0389 (0389)
   H+ + NADPH + trans-3-cis-11-octadecenoyl-[acyl-carrier-protein] => NADP+ + octadec-9-enoyl-[acyl-carrier-protein]  (cytosol)

642. R-0532 (0532)
   phosphate + octadec-9-enoyl-[acyl-carrier-protein] => [acyl-carrier-protein] + octadec-9-enoyl-phosphate  (cytosol)

643. R-0721 (0721)
   H2O + octadec-9-enoyl-phosphate => phosphate + 9-octadecenoate  (cytosol)

644. R-0775 (0775)
   CoA + 9-octadecenoate + ATP <=> AMP + diphosphate + octadec-9-enoyl-CoA  (cytosol)

645. R-0755 (0755)
   FAD + octadec-9-enoyl-CoA <=> FADH2 + trans-3-cis-11-octadecenoyl-CoA  (cytosol)

646. R-0828 (0828)
   H2O + trans-3-cis-11-octadecenoyl-CoA <=> (3S)-3-hydroxy-cis-octadec-11-enoyl-CoA  (cytosol)

647. R-0889 (0889)
   (3S)-3-hydroxy-cis-octadec-11-enoyl-CoA <=> (3R)-3-hydroxy-cis-octadec-11-enoyl-CoA  (cytosol)

648. R-0900 (0900)
   (3S)-3-hydroxy-cis-octadec-11-enoyl-CoA + NAD+ <=> 3-oxo-cis-octadec-11-enoyl-CoA + H+ + NADH  (cytosol)

649. R-0530 (0530)
   phosphate + hexadec-9-enoyl-[acyl-carrier-protein] => [acyl-carrier-protein] + hexadec-9-enoyl-phosphate  (cytosol)

650. R-0719 (0719)
   H2O + hexadec-9-enoyl-phosphate => phosphate + 9-hexadecenoate  (cytosol)

651. R-0381 (0381)
   H+ + NADPH + trans-dec-2-enoyl-[acyl-carrier-protein] => decanoyl-[acyl-carrier-protein] + NADP+  (cytosol)

652. R-0344 (0344)
   decanoyl-[acyl-carrier-protein] + malonyl-[acyl-carrier-protein] => [acyl-carrier-protein] + 3-oxododecanoyl-[acyl-carrier-protein] + CO2  (cytosol)

653. R-0356 (0356)
   3-oxododecanoyl-[acyl-carrier-protein] + H+ + NADPH <=> (3R)-3-hydroxydodecanoyl-[acyl-carrier-protein] + NADP+  (cytosol)

654. R-0370 (0370)
   (3R)-3-hydroxydodecanoyl-[acyl-carrier-protein] <=> H2O + trans-dodec-2-enoyl-[acyl-carrier-protein]  (cytosol)

655. R-0382 (0382)
   H+ + NADPH + trans-dodec-2-enoyl-[acyl-carrier-protein] => dodecanoyl-[acyl-carrier-protein] + NADP+  (cytosol)

656. R-0345 (0345)
   dodecanoyl-[acyl-carrier-protein] + malonyl-[acyl-carrier-protein] => [acyl-carrier-protein] + 3-oxotetradecanoyl-[acyl-carrier-protein] + CO2  (cytosol)

657. R-0358 (0358)
   3-oxotetradecanoyl-[acyl-carrier-protein] + H+ + NADPH <=> (3R)-3-hydroxytetradecanoyl-[acyl-carrier-protein] + NADP+  (cytosol)

658. R-0371 (0371)
   (3R)-3-hydroxytetradecanoyl-[acyl-carrier-protein] <=> H2O + trans-tetradec-2-enoyl-[acyl-carrier-protein]  (cytosol)

659. R-0383 (0383)
   H+ + NADPH + trans-tetradec-2-enoyl-[acyl-carrier-protein] => NADP+ + tetradecanoyl-[acyl-carrier-protein]  (cytosol)

660. R-0346 (0346)
   malonyl-[acyl-carrier-protein] + tetradecanoyl-[acyl-carrier-protein] => [acyl-carrier-protein] + 3-oxohexadecanoyl-[acyl-carrier-protein] + CO2  (cytosol)

661. R-0359 (0359)
   3-oxohexadecanoyl-[acyl-carrier-protein] + H+ + NADPH <=> (3R)-3-hydroxyhexadecanoyl-[acyl-carrier-protein] + NADP+  (cytosol)

662. R-0372 (0372)
   (3R)-3-hydroxyhexadecanoyl-[acyl-carrier-protein] <=> H2O + trans-hexadec-2-enoyl-[acyl-carrier-protein]  (cytosol)

663. R-0384 (0384)
   H+ + NADPH + trans-hexadec-2-enoyl-[acyl-carrier-protein] => hexadecanoyl-[acyl-carrier-protein] + NADP+  (cytosol)

664. R-0347 (0347)
   hexadecanoyl-[acyl-carrier-protein] + malonyl-[acyl-carrier-protein] => [acyl-carrier-protein] + 3-oxooctadecanoyl-[acyl-carrier-protein] + CO2  (cytosol)

665. R-0360 (0360)
   3-oxooctadecanoyl-[acyl-carrier-protein] + H+ + NADPH <=> (3R)-3-hydroxyoctadecanoyl-[acyl-carrier-protein] + NADP+  (cytosol)

666. R-0373 (0373)
   (3R)-3-hydroxyoctadecanoyl-[acyl-carrier-protein] <=> H2O + trans-octadec-2-enoyl-[acyl-carrier-protein]  (cytosol)

667. R-0385 (0385)
   H+ + NADPH + trans-octadec-2-enoyl-[acyl-carrier-protein] => NADP+ + octadecanoyl-[acyl-carrier-protein]  (cytosol)

668. R-0531 (0531)
   phosphate + octadecanoyl-[acyl-carrier-protein] => [acyl-carrier-protein] + octadecanoyl-phosphate  (cytosol)

669. R-0720 (0720)
   H2O + octadecanoyl-phosphate => phosphate + octadecanoate  (cytosol)

670. R-0771 (0771)
   CoA + ATP + octadecanoate <=> AMP + diphosphate + octadecanoyl-CoA  (cytosol)

671. R-0659 (0659)
   H2O + octadecanoyl-CoA => CoA + octadecanoate  (cytosol)

672. R-0751 (0751)
   FAD + octadecanoyl-CoA <=> FADH2 + trans-octadec-2-enoyl-CoA  (cytosol)

673. R-0824 (0824)
   H2O + trans-octadec-2-enoyl-CoA <=> (3S)-3-hydroxyoctadecanoyl-CoA  (cytosol)

674. R-0885 (0885)
   (3S)-3-hydroxyoctadecanoyl-CoA <=> (3R)-3-hydroxyoctadecanoyl-CoA  (cytosol)

675. R-0652 (0652)
   H2O + (3R)-3-hydroxyoctadecanoyl-CoA => CoA + (3R)-3-hydroxyoctadecanoate  (cytosol)

676. R-0896 (0896)
   (3S)-3-hydroxyoctadecanoyl-CoA + NAD+ <=> 3-oxooctadecanoyl-CoA + H+ + NADH  (cytosol)

677. R-0906 (0906)
   trans-octadec-2-enoyl-CoA <=> cis-octadec-3-enoyl-CoA  (cytosol)

678. R-0529 (0529)
   phosphate + hexadecanoyl-[acyl-carrier-protein] => [acyl-carrier-protein] + hexadecanoyl-phosphate  (cytosol)

679. R-0718 (0718)
   H2O + hexadecanoyl-phosphate => phosphate + hexadecanoate  (cytosol)

680. R-0352 (0352)
   acetoacetyl-[acyl-carrier-protein] + H+ + NADPH <=> (3R)-3-hydroxybutanoyl-[acyl-carrier-protein] + NADP+  (cytosol)

681. R-0367 (0367)
   (3R)-3-hydroxybutanoyl-[acyl-carrier-protein] <=> H2O + crotonyl-[acyl-carrier-protein]  (cytosol)

682. R-0378 (0378)
   crotonyl-[acyl-carrier-protein] + H+ + NADPH => butyryl-[acyl-carrier-protein] + NADP+  (cytosol)

683. R-0586 (0586)
   phosphate + ADP + malonyl-CoA <=> 6-carboxyhexanoyl-CoA + ATP + 2 H+ + HCO3-  (cytosol)

684. R-0585 (0585)
   6-carboxyhexanoyl-CoA + L-alanine => CoA + 7-keto-8-aminopelargonate + CO2  (cytosol)

685. R-0044 (0044)
   ATP + H+ + HCO3- + propionyl-CoA => phosphate + (S)-methylmalonyl-CoA + ADP  (cytosol)

686. R-0045 (0045)
   (S)-methylmalonyl-CoA <=> (R)-methylmalonyl-CoA  (cytosol)

687. R-0696 (0696)
   cyanate + H+ + HCO3- => carbamate + CO2  (cytosol)

688. R-1029 (1029)
   carbamate + H+ => CO2 + NH3  (cytosol)

689. R-0700 (0700)
   H2O + CO2 <=> H+ + HCO3-  (cytosol)

690. R-0493 (0493)
   H2O + AMP <=> phosphate + adenosine  (cytosol)

691. R-1033 (1033)
   phosphate + adenosine => adenine + deoxyribose-1-phosphate  (cytosol)

692. R-0552 (0552)
   (S)-adenosyl-L-methionine + demethylated-methyl-acceptor => (S)-adenosyl-L-homocysteine + methylated-methyl-acceptor  (cytosol)

693. R-0808 (0808)
   (S)-adenosyl-L-methionine + demethylmenaquinone-8 => (S)-adenosyl-L-homocysteine + menaquinone-8  (cytosol)

694. R-0982 (0982)
   (S)-adenosyl-L-methionine => (S)-adenosylmethioninamine + CO2  (cytosol)

695. R-0538 (0538)
   ATP + dTMP <=> ADP + dTDP  (cytosol)

696. R-0464 (0464)
   ATP + dTDP => ADP + dTTP  (cytosol)

697. R-0166 (0166)
   D-glucose-1-phosphate + dTTP <=> diphosphate + dTDP-glucose  (cytosol)

698. R-0164 (0164)
   dTDP-glucose <=> H2O + dTDP-4-dehydro-6-deoxy-D-glucose  (cytosol)

699. R-0163 (0163)
   dTDP-4-dehydro-6-deoxy-D-glucose <=> dTDP-4-dehydro-6-deoxy-L-mannose  (cytosol)

700. R-0165 (0165)
   dTDP-4-dehydro-6-deoxy-L-mannose + H+ + NADPH <=> dTDP-a-L-rhamnose + NADP+  (cytosol)

701. EX-0034 (EX_0034)
   H2O + dTDP-a-L-rhamnose => L-rhamnose + dTDP  (cytosol)

702. R-0974 (0974)
   H2O + dTTP => diphosphate + dTMP  (cytosol)

703. R-0977 (0977)
   2 H+ + methyl-red + 2 NADH <=> anthranilate + N,N'-dimethyl-p-phenylenediamine + 2 NAD+  (cytosol)

704. R-0527 (0527)
   H2O + L-histidinol-phosphate => phosphate + L-histidinol  (cytosol)

705. R-0220 (0220)
   L-histidinol + NAD+ => H+ + histidinal + NADH  (cytosol)

706. R-0219 (0219)
   H2O + histidinal + NAD+ => H+ + L-histidine + NADH  (cytosol)

707. R-0022 (0022)
   CoA + (S)-malate + ATP => phosphate + (S)-malyl-CoA + ADP  (cytosol)

708. R-0989 (0989)
   H2O + (S)-malyl-CoA => CoA + (S)-malate  (cytosol)

709. R-0054 (0054)
   (S)-malate + NAD+ => CO2 + H+ + NADH + pyruvate  (cytosol)

710. R-0090 (0090)
   UQ + (S)-malate => oxaloacetate + UQH2  (cytosol)

711. R-0793 (0793)
   4-(phosphonooxy)-threonine + NAD+ <=> (2S)-2-amino-3-oxo-4-phosphonooxybutanoate + H+ + NADH  (cytosol)

712. R-0938 (0938)
   (2S)-2-amino-3-oxo-4-phosphonooxybutanoate => 1-amino-propan-2-one-3-phosphate + CO2  (cytosol)

713. R-0138 (0138)
   D-fructose-6-phosphate <=> D-mannose-6-phosphate  (cytosol)

714. R-0131 (0131)
   D-mannose-1-phosphate <=> D-mannose-6-phosphate  (cytosol)

715. R-0554 (0554)
   b-D-glucose-6-phosphate <=> D-fructose-6-phosphate  (cytosol)

716. R-0079 (0079)
   6-phospho-D-gluconate => H2O + 2-dehydro-3-deoxy-D-gluconate-6-phosphate  (cytosol)

717. R-0130 (0130)
   D-glucose-1-phosphate <=> D-glucose-6-phosphate  (cytosol)

718. R-0149 (0149)
   D-glucose-6-phosphate + UDP-glucose <=> trehalose-6-phosphate + UDP  (cytosol)

719. R-0150 (0150)
   H2O + trehalose-6-phosphate <=> phosphate + trehalose  (cytosol)

720. R-0151 (0151)
   maltose <=> trehalose  (cytosol)

721. R-0148 (0148)
   L-fuculose-1-phosphate <=> (S)-lactaldehyde + glycerone-phosphate  (cytosol)

722. R-0109 (0109)
   H2O + (S)-lactaldehyde + NAD+ => (S)-lactate + 2 H+ + NADH  (cytosol)

723. R-0017 (0017)
   H+ + hydroxypyruvate + NADH <=> D-glycerate + NAD+  (cytosol)

724. R-0018 (0018)
   ATP + D-glycerate => 2-phospho-D-glycerate + ADP  (cytosol)

725. R-0058 (0058)
   2-phospho-D-glycerate <=> 3-phospho-D-glycerate  (cytosol)

726. R-0263 (0263)
   3-phospho-D-glycerate + NAD+ <=> 3-phospho-hydroxypyruvate + H+ + NADH  (cytosol)

727. R-0233 (0233)
   D-glycerate + NAD+ <=> H+ + NADH + tartronate-semialdehyde  (cytosol)

728. R-0230 (0230)
   hydroxypyruvate <=> tartronate-semialdehyde  (cytosol)

729. R-0234 (0234)
   D-glycerate + NADP+ => H+ + NADPH + tartronate-semialdehyde  (cytosol)

730. R-0176 (0176)
   phosphate + propionyl-CoA <=> CoA + propionylphosphate  (cytosol)

731. R-0108 (0108)
   ATP + propanoate <=> ADP + propionylphosphate  (cytosol)

732. R-0879 (0879)
   (S)-3-hydroxybutanoyl-CoA <=> (R)-3-hydroxybutanoyl-CoA  (cytosol)

733. R-0083 (0083)
   ATP + cobinamide => adenosylcobinamide + triphosphate  (cytosol)

734. R-0128 (0128)
   H2O + isopropylmaleate <=> 3-isopropylmalate  (cytosol)

735. R-0120 (0120)
   3-isopropylmalate + NAD+ <=> 2-isopropyl-3-oxosuccinate + H+ + NADH  (cytosol)

736. R-0121 (0121)
   2-isopropyl-3-oxosuccinate => 4-methyl-2-oxopentanoate + CO2  (cytosol)

737. R-0132 (0132)
   b-D-glucose-1-phosphate <=> b-D-glucose-6-phosphate  (cytosol)

738. R-0561 (0561)
   b-D-glucose-6-phosphate <=> D-myo-inositol-3-monophosphate  (cytosol)

739. R-0571 (0571)
   H2O + D-myo-inositol-3-monophosphate => phosphate + myo-inositol  (cytosol)

740. R-0137 (0137)
   D-mannose-1-phosphate + GTP <=> diphosphate + GDP-mannose  (cytosol)

741. R-0139 (0139)
   GDP-mannose <=> GDP-galactose  (cytosol)

742. R-0141 (0141)
   GDP-gulose <=> GDP-galactose  (cytosol)

743. R-0140 (0140)
   GDP-mannose <=> GDP-gulose  (cytosol)

744. R-0142 (0142)
   GDP-mannose => H2O + GDP-4-dehydro-6-deoxy-D-mannose  (cytosol)

745. R-0136 (0136)
   GDP-4-dehydro-6-deoxy-D-mannose + H+ + NADPH => GDP-fucose + NADP+  (cytosol)

746. R-0146 (0146)
   D-galactose <=> b-D-galactose  (periplasm)

747. R-0152 (0152)
   maltooligosyl-trehalose => maltodextrin + trehalose  (cytosol)

748. R-0155 (0155)
   (1,4-alpha-D-glucosyl)(n+1) <=> Glycogen C6H10O5  (cytosol)

749. R-0158 (0158)
   phosphate + Glycogen C6H10O5 <=> D-glucose-1-phosphate + limit-dextrin  (cytosol)

750. R-0133 (0133)
   D-glucose-1-phosphate + UTP => diphosphate + UDP-glucose  (cytosol)

751. R-0134 (0134)
   UDP-glucose <=> UDP-galactose  (cytosol)

752. R-0135 (0135)
   H2O + 2 NAD+ + UDP-glucose <=> 2 H+ + 2 NADH + UDP-glucuronate  (cytosol)

753. R-0196 (0196)
   UDP-glucuronate <=> UDP-L-iduronate  (cytosol)

754. R-0583 (0583)
   ceramide + UDP-glucose <=> D-glucosyl-ceramide + UDP  (cytosol)

755. R-1005 (1005)
   phosphate + debranched-limit-dextrin <=> D-glucose-1-phosphate  (cytosol)

756. R-0156 (0156)
   limit-dextrin => limit-dextrin-with-short-branches  (cytosol)

757. R-0157 (0157)
   H2O + limit-dextrin-with-short-branches => b-D-glucose + debranched-limit-dextrin  (cytosol)

758. R-0555 (0555)
   ATP + b-D-glucose => ADP + b-D-glucose-6-phosphate  (cytosol)

759. R-0159 (0159)
   H2O + debranched-limit-dextrin => b-D-glucose  (cytosol)

760. R-0623 (0623)
   H2O + limit-dextrin => debranched-limit-dextrin + maltotetraose  (cytosol)

761. R-0167 (0167)
   H2O + (1,4-alpha-D-glucosyl)(n+1) => (1,4-alpha-D-glucosyl)(x) + short-glucan(y)  (cytosol)

762. R-0979 (0979)
   H2O + short-glucan(y) => b-D-glucose  (cytosol)

763. R-0174 (0174)
   CoA + ATP + propanoate => AMP + diphosphate + propionyl-CoA  (cytosol)

764. R-0175 (0175)
   malonate => acetate + CO2  (cytosol)

765. R-0192 (0192)
   L-arogenate + NAD+ => CO2 + H+ + L-tyrosine + NADH  (cytosol)

766. R-0194 (0194)
   ATP + shikimate <=> ADP + shikimate-3-phosphate  (cytosol)

767. R-0232 (0232)
   H2O + 2-phosphoglycolate => phosphate + glycolate  (cytosol)

768. R-0235 (0235)
   H2O + formamide => formate + NH3  (cytosol)

769. R-0240 (0240)
   H2O + O2 + sarcosine => H2O2 + formaldehyde + glycine  (cytosol)

770. R-0003 (0003)
   formaldehyde + tetrahydromethanopterin => H2O + 5,10-methylenetetrahydromethanopterin  (cytosol)

771. R-0004 (0004)
   5,10-methylenetetrahydromethanopterin + NADP+ => 5,10-methenyltetrahydromethanopterin + H+ + NADPH  (cytosol)

772. R-0006 (0006)
   H2O + 5,10-methenyltetrahydromethanopterin <=> 5-formyltetrahydromethanopterin  (cytosol)

773. R-0007 (0007)
   5-formyltetrahydromethanopterin + methanofuran => formylmethanofuran + tetrahydromethanopterin  (cytosol)

774. R-0008 (0008)
   H2O + formylmethanofuran => formate + methanofuran  (cytosol)

775. R-0005 (0005)
   5,10-methylenetetrahydromethanopterin + NAD+ => 5,10-methenyltetrahydromethanopterin + H+ + NADH  (cytosol)

776. R-0251 (0251)
   H2O + O-phospho-D-serine => phosphate + D-serine  (cytosol)

777. R-0298 (0298)
   H2O + 1-hexadecanoyl-sn-glycero-3-phosphocholine => hexadecanoate + sn-glycero-3-phosphocholine  (cytosol)

778. R-0294 (0294)
   H2O + sn-glycero-3-phosphocholine => choline + sn-glycerol-3-phosphate  (cytosol)

779. R-0798 (0798)
   ATP + choline => ADP + 2 H+ + phosphoryl-choline  (cytosol)

780. R-0299 (0299)
   H2O + 2-hexadecanoyl-sn-glycero-3-phosphocholine => hexadecanoate + sn-glycero-3-phosphocholine  (cytosol)

781. R-0300 (0300)
   H2O + 1-hexadec-9-enoyl-sn-glycero-3-phosphocholine => 9-hexadecenoate + sn-glycero-3-phosphocholine  (cytosol)

782. R-0301 (0301)
   H2O + 2-hexadec-9-enoyl-sn-glycero-3-phosphocholine => 9-hexadecenoate + sn-glycero-3-phosphocholine  (cytosol)

783. R-0302 (0302)
   H2O + 1-octadecanoyl-sn-glycero-3-phosphocholine => octadecanoate + sn-glycero-3-phosphocholine  (cytosol)

784. R-0303 (0303)
   H2O + 2-octadecanoyl-sn-glycero-3-phosphocholine => octadecanoate + sn-glycero-3-phosphocholine  (cytosol)

785. R-0304 (0304)
   H2O + 1-octadec-9-enoyl-sn-glycero-3-phosphocholine => 9-octadecenoate + sn-glycero-3-phosphocholine  (cytosol)

786. R-0305 (0305)
   H2O + 2-octadec-9-enoyl-sn-glycero-3-phosphocholine => 9-octadecenoate + sn-glycero-3-phosphocholine  (cytosol)

787. R-0308 (0308)
   H2O + 1-hexadecanoyl-sn-glycero-3-phosphoethanolamine => hexadecanoate + sn-glycero-3-phosphoethanolamine  (cytosol)

788. R-0295 (0295)
   H2O + sn-glycero-3-phosphoethanolamine => ethanolamine + sn-glycerol-3-phosphate  (cytosol)

789. R-0799 (0799)
   ATP + ethanolamine => ADP + phosphoryl-ethanolamine  (cytosol)

790. R-0309 (0309)
   H2O + 2-hexadecanoyl-sn-glycero-3-phosphoethanolamine => hexadecanoate + sn-glycero-3-phosphoethanolamine  (cytosol)

791. R-0310 (0310)
   H2O + 1-hexadec-9-enoyl-sn-glycero-3-phosphoethanolamine => 9-hexadecenoate + sn-glycero-3-phosphoethanolamine  (cytosol)

792. R-0311 (0311)
   H2O + 2-hexadec-9-enoyl-sn-glycero-3-phosphoethanolamine => 9-hexadecenoate + sn-glycero-3-phosphoethanolamine  (cytosol)

793. R-0312 (0312)
   H2O + 1-octadecanoyl-sn-glycero-3-phosphoethanolamine => octadecanoate + sn-glycero-3-phosphoethanolamine  (cytosol)

794. R-0313 (0313)
   H2O + 2-octadecanoyl-sn-glycero-3-phosphoethanolamine => octadecanoate + sn-glycero-3-phosphoethanolamine  (cytosol)

795. R-0314 (0314)
   H2O + 1-octadec-9-enoyl-sn-glycero-3-phosphoethanolamine => 9-octadecenoate + sn-glycero-3-phosphoethanolamine  (cytosol)

796. R-0315 (0315)
   H2O + 2-octadec-9-enoyl-sn-glycero-3-phosphoethanolamine => 9-octadecenoate + sn-glycero-3-phosphoethanolamine  (cytosol)

797. R-0327 (0327)
   1,2-dihexadecanoyl-glycerol + ATP => 1,2-dihexadecanoyl-sn-glycerol-3-phosphate + ADP  (cytosol)

798. R-0328 (0328)
   1,2-dihexadec-9-enoyl-glycerol + ATP => 1,2-dihexadec-9-enoyl-sn-glycerol-3-phosphate + ADP  (cytosol)

799. R-0329 (0329)
   1,2-dioctadecanoyl-glycerol + ATP => 1,2-dioctadecanoyl-sn-glycerol-3-phosphate + ADP  (cytosol)

800. R-0330 (0330)
   1,2-dioctadec-9-enoyl-glycerol + ATP => 1,2-dioctadec-9-enoyl-sn-glycerol-3-phosphate + ADP  (cytosol)

801. R-0331 (0331)
   ATP + glycerone => ADP + glycerone-phosphate  (cytosol)

802. R-0409 (0409)
   3-mercaptopyruvate + cyanide => pyruvate + thiocyanate  (cytosol)

803. R-0419 (0419)
   H2O + N-acetyl-D-glucosamine-6-phosphate => acetate + D-glucosamine-6-phosphate  (cytosol)

804. R-0440 (0440)
   H2O + NADP+ + succinate-semialdehyde => H+ + NADPH + succinate  (cytosol)

805. R-0460 (0460)
   ATP + UDP => ADP + UTP  (cytosol)

806. R-0491 (0491)
   H2O + UTP => diphosphate + UMP  (cytosol)

807. R-0467 (0467)
   ATP + GDP => ADP + GTP  (cytosol)

808. R-0476 (0476)
   AMP + ATP <=> 2 ADP  (cytosol)

809. R-0481 (0481)
   ATP + CMP <=> ADP + CDP  (cytosol)

810. R-0461 (0461)
   ATP + CDP => ADP + CTP  (cytosol)

811. R-0487 (0487)
   H2O + ATP => AMP + diphosphate  (cytosol)

812. R-0489 (0489)
   H2O + GTP => diphosphate + GMP  (cytosol)

813. R-0550 (0550)
   H2O + N-acetyl-L-ornithine => acetate + L-ornithine  (cytosol)

814. R-0569 (0569)
   2 H+ + NADH + O2 + salicylate <=> H2O + Catechol + CO2 + NAD+  (cytosol)

815. R-0572 (0572)
   H2O + glycerol-2-phosphate => phosphate + glycerol  (cytosol)

816. R-0578 (0578)
   H2O + O2 + sarcosine => H2O2 + glyoxylate + methylamine  (cytosol)

817. R-0579 (0579)
   H2O + N-ethylglycine + O2 => H2O2 + ethylamine + glyoxylate  (cytosol)

818. R-0580 (0580)
   glucono-d-lactone + H2O => D-gluconate  (periplasm)

819. R-0582 (0582)
   AMP + H2O <=> adenine + D-ribose-5-phosphate  (periplasm)

820. R-0593 (0593)
   NADPH + 2 O2 + 2 NO <=> H+ + NADP+ + 2 NO3-  (cytosol)

821. R-0984 (0984)
   H+ + NADPH + NO3- => H2O + NADP+ + NO2-  (cytosol)

822. R-0854 (0854)
   2 2-nitropropane + O2 <=> 2 Acetone + 2 H+ + 2 NO2-  (cytosol)

823. R-0779 (0779)
   isopropanol + NAD+ <=> Acetone + H+ + NADH  (cytosol)

824. R-0594 (0594)
   5,6,7,8-tetrahydropteridine + NADP+ <=> 6,7-dihydropteridine + H+ + NADPH  (cytosol)

825. R-0602 (0602)
   N-cyclohexylformamide <=> H2O + cyclohexyl-isocyanide  (cytosol)

826. R-0615 (0615)
   ATP + cob(I)alamin => coenzyme-B12 + H+ + triphosphate  (cytosol)

827. R-0621 (0621)
   (S)-3-hydroxybutanoyl-CoA + NADP+ => acetoacetyl-CoA + H+ + NADPH  (cytosol)

828. R-0626 (0626)
   H2O + (S)-ureidoglycolate => CO2 + glyoxylate + 2 NH3  (cytosol)

829. R-0628 (0628)
   H2O + 2-chloro-cis-dienelactone => 2-chloromaleylacetate + H+  (cytosol)

830. R-0629 (0629)
   H2O + cis-dienelactone => 2-maleylacetate + H+  (cytosol)

831. R-0630 (0630)
   H2O + trans-dienelactone => 2-maleylacetate + H+  (cytosol)

832. R-0635 (0635)
   2 H+ + N-ethylmaleimide <=> N-ethylsuccinimide  (cytosol)

833. R-0636 (0636)
   H2O + diphosphate => 2 phosphate  (cytosol)

834. R-0660 (0660)
   H2O + creatinine <=> creatine  (cytosol)

835. R-0669 (0669)
   glutathione-disulfide + H+ + NADPH => 2 glutathione + NADP+  (cytosol)

836. R-0671 (0671)
   7,8-diaminopelargonate + ATP + CO2 => phosphate + ADP + dethiobiotin  (cytosol)

837. R-0675 (0675)
   H2O + methylamine + oxidized-amicyanin => formaldehyde + NH3 + reduced-amicyanin  (periplasm)

838. R-1024 (1024)
   H2O + ethylamine + oxidized-amicyanin <=> acetaldehyde + NH3 + reduced-amicyanin  (periplasm)

839. R-0676 (0676)
   4-maleyl-acetoacetate => 4-fumaryl-acetoacetate  (cytosol)

840. R-0661 (0661)
   H2O + 4-fumaryl-acetoacetate => acetoacetate + fumarate  (cytosol)

841. R-0677 (0677)
   UQ + H+ + NADH => NAD+ + UQH2  (cytosol)

842. R-0679 (0679)
   ATP + pyridoxal => ADP + pyridoxal-5'-phosphate  (cytosol)

843. R-0680 (0680)
   ATP + pyridoxamine <=> ADP + pyridoxamine-5'-phosphate  (cytosol)

844. R-0682 (0682)
   L-Ala-?-D-Glu <=> L-Ala-L-Glu  (cytosol)

845. R-0712 (0712)
   H2O + cytidine => NH3 + uridine  (cytosol)

846. R-0713 (0713)
   H2O + deoxycytidine => deoxyuridine + NH3  (cytosol)

847. R-0717 (0717)
   3 H2O + GTP => 2,5-diamino-6-(ribosylamino)-4-(3H)-pyrimidinone-5'-phosphate + diphosphate + formate  (cytosol)

848. R-0732 (0732)
   H2O + 2,5-diamino-6-(ribosylamino)-4-(3H)-pyrimidinone-5'-phosphate => 5-amino-6-(5'-phosphoribosylamino)uracil + NH3  (cytosol)

849. R-0733 (0733)
   5-amino-6-(5'-phosphoribosylamino)uracil + H+ + NADPH => 5-amino-6-ribitylamino-2,4(1H,3H)-pyrimidinedione-5'-phosphate + NADP+  (cytosol)

850. R-0784 (0784)
   H2O + 5-amino-6-ribitylamino-2,4(1H,3H)-pyrimidinedione-5'-phosphate => phosphate + 5-amino-6-ribitylamino-2,4(1H,3H)-pyrimidinedione  (cytosol)

851. R-0736 (0736)
   2 H2O2 => 2 H2O + O2  (cytosol)

852. R-0757 (0757)
   H2O + N-formyl-L-glutamate => formate + L-glutamate  (cytosol)

853. R-0759 (0759)
   2 H+ + 2 superoxide => H2O2 + O2  (cytosol)

854. R-0762 (0762)
   2-hydroxychromene-2-carboxylate => trans-O-hydroxybenzylidenepyruvate  (cytosol)

855. R-0777 (0777)
   H2O + polyphosphate(n) => phosphate + polyphosphate(n-1)  (cytosol)

856. R-0788 (0788)
   H2O + GlcNAc-1,6-anhMurNAc-L-Ala-gamma-D-Glu-DAP-D-Ala => GlcNAc-1,6-anhMurNAc + L-Ala-gamma-D-Glu-DAP-D-Ala  (cytosol)

857. R-0792 (0792)
   H2O + GTP => diphosphate + precursor-Z  (cytosol)

858. R-0797 (0797)
   demethylated-methyl-acceptor + monomethyl-proline => L-proline + methylated-methyl-acceptor  (cytosol)

859. R-0800 (0800)
   H2O + dihydrouracil => 3-ureidopropionate  (cytosol)

860. R-0802 (0802)
   H2O + nigerose <=> 2 D-glucose  (cytosol)

861. R-0065 (0065)
   ATP + D-glucose => ADP + D-glucose-6-phosphate  (cytosol)

862. R-0812 (0812)
   5-carboxymethyl-2-hydroxymuconate => 5-carboxy-2-oxohept-3-enedioate  (cytosol)

863. R-0811 (0811)
   5-carboxy-2-oxohept-3-enedioate => 2-hydroxyhepta-2,4-dienedioate + CO2  (cytosol)

864. R-0813 (0813)
   oxidized-rubredoxin + NADH <=> NAD+ + reduced-rubredoxin  (cytosol)

865. R-0837 (0837)
   H2O + NADP+ + saccharopine => 2-aminoadipate-6-semialdehyde + H+ + L-glutamate + NADPH  (cytosol)

866. R-0847 (0847)
   L-tartrate + NAD+ <=> 2-hydroxy-3-oxosuccinate + H+ + NADH  (cytosol)

867. R-0848 (0848)
   L-tartrate => CO2 + D-glycerate  (cytosol)

868. R-0849 (0849)
   (R)-malate + NAD+ => CO2 + H+ + NADH + pyruvate  (cytosol)

869. R-0865 (0865)
   arsenate + reduced-glutaredoxin => H2O + arsenite + oxidized-glutaredoxin  (cytosol)

870. R-0866 (0866)
   H2O + NAD+ + phosphonate <=> phosphate + H+ + NADH  (cytosol)

871. R-0868 (0868)
   ethyl-2-methylacetoacetate + H+ + NADPH <=> ethyl-(2R)-methyl-(3S)-hydroxybutanoate + NADP+  (cytosol)

872. R-0869 (0869)
   2,5-didehydro-D-gluconate + H+ + NADPH <=> 2-keto-L-gluconate + NADP+  (cytosol)

873. R-0870 (0870)
   Cr6+ + 2 NADPH + O2 => H2O2 + Cr3+ + 2 NADP+  (cytosol)

874. R-0871 (0871)
   2 H2O + indole-3-acetonitrile => H+ + indole-3-acetate + NH3  (cytosol)

875. R-0907 (0907)
   trans-2-cis-5-dodecenoyl-CoA <=> cis-3-cis-5-dodecenoyl-CoA  (cytosol)

876. R-0908 (0908)
   trans-2-cis-7-tetradecenoyl-CoA <=> cis-3-cis-7-tetradecenoyl-CoA  (cytosol)

877. R-0909 (0909)
   trans-2-cis-9-hexadecenoyl-CoA <=> cis-3-cis-9-hexadecenoyl-CoA  (cytosol)

878. R-0910 (0910)
   trans-2-cis-11-octadecenoyl-CoA <=> cis-3-cis-11-octadecenoyl-CoA  (cytosol)

879. R-0929 (0929)
   L-sorbosone => L-sorbosone-2,6-lactone  (cytosol)

880. R-0947 (0947)
   FMNH2 + O2 => H2O + D-erythrose-4-phosphate + 2 dimethylbenzimidazole  (cytosol)

881. R-0966 (0966)
   H2O + L-asparagine => L-aspartate + NH3  (periplasm)

882. R-0967 (0967)
   2 H+ + 2 superoxide <=> H2O2 + O2  (periplasm)

883. R-0968 (0968)
   D-galactose + O2 <=> D-galacto-hexodialdose + H2O2  (extracellular space)

884. R-0969 (0969)
   O2 + phytoene + reduced-electron-acceptor => 2 H2O + oxidized-electron-acceptor + phytofluene  (extracellular space)

885. R-0970 (0970)
   O2 + phytofluene + reduced-electron-acceptor => 2 H2O + oxidized-electron-acceptor + zeta-carotene  (extracellular space)

886. R-0971 (0971)
   O2 + reduced-electron-acceptor + zeta-carotene => 2 H2O + neurosporene + oxidized-electron-acceptor  (extracellular space)

887. R-0972 (0972)
   neurosporene + O2 + reduced-electron-acceptor => 2 H2O + oxidized-electron-acceptor + trans-lycopene  (extracellular space)

888. R-0988 (0988)
   5-dehydro-D-gluconate + H+ + NADPH <=> D-gluconate + NADP+  (cytosol)

889. R-0145 (0145)
   ATP + D-gluconate => 6-phospho-D-gluconate + ADP  (cytosol)

890. R-0991 (0991)
   H+ + NADPH + O2 => H2O2 + NADP+  (cytosol)

891. R-1003 (1003)
   adenylated-thiS + thiI-persulfide => thiS-thiI-acyl-disulfide + AMP  (cytosol)

892. A-GAM (A_GAM)
   H2O + ATP => phosphate + ADP + GAM  (cytosol)

893. NGAM
   H2O + ATP => phosphate + ADP  (cytosol)

894. R-1006 (1006)
   ATP + NAD+ => ADP + NADP+  (cytosol)

895. R-1012 (1012)
   H2O + D-arabinono-1,4-lactone => D-arabinonate  (periplasm)

896. R-1013 (1013)
   H2O + L-arabinono-1,4-lactone => L-arabinonate  (periplasm)

897. R-1015 (1015)
   H2O + L-lyxono-1,4-lactone => L-lyxonate  (periplasm)

898. R-1017 (1017)
   H2O + D-xylono-1,4-lactone => D-xylonate  (periplasm)

899. R-1019 (1019)
   H2O + D-ribono-1,4-lactone => D-ribonate  (periplasm)

900. R-1021 (1021)
   H2O + 2-deoxy-D-ribono-1,4-lactone => 2-deoxy-D-ribonate  (periplasm)

901. R-1023 (1023)
   H2O + 3-O-b-D-galactopyranosyl-D-arabinono-1,4-lactone => 3-O-b-D-galactopyranosyl-D-arabinonate  (periplasm)